FixK regulon
Caulobacter crescentus CB15, RegPrecise 3

Biological process: Oxidative stress response; Nitrogen fixation
Effector: Oxygen
Regulator family: CRP
Regulator locus tag: CC0752
Regulog: FixK - Caulobacterales
Regulator type: Transcription factor
Regulation mode: activator (repressor)
Size: 14 genes in 6 operons
Method: comparative genomics reconstruction; positions are relative to the first gene's start codon

Regulated operons:
Operon ctaC-ctaD-ctaB-ctaX-ctaG-ctaE
  Sites: GCCTTGATCGGGCTCAAATC at -45 (score 5.6); GCCGTGAGGGATATGAAGGC at -12 (score 4.9)
  ctaC (CC3407): Cytochrome c oxidase polypeptide II (EC 1.9.3.1)
  ctaD (CC3406): Cytochrome c oxidase polypeptide I (EC 1.9.3.1)
  ctaB (CC3405): Heme O synthase, protoheme IX farnesyltransferase (EC 2.5.1.-) COX10-CtaB
  ctaX (CC3404): Hypothetical protein in cta-cyo gene cluster
  ctaG (CC3403): Cytochrome oxidase biogenesis protein Cox11-CtaG, copper delivery to Cox1
  ctaE (CC3402): Cytochrome c oxidase polypeptide III (EC 1.9.3.1)
Operon cydA-cydB
  Site: GCCTTGATCCGGATCAAGGA at -93 (score 6.2)
  cydA (CC0762): Cytochrome d ubiquinol oxidase subunit I (EC 1.10.3.-)
  cydB (CC0763): Cytochrome d ubiquinol oxidase subunit II (EC 1.10.3.-)
Operon cydD-cydC
  Site: TCCTTGATCCGGATCAAGGC at -50 (score 6.2)
  cydD (CC0761): ATP-binding/permease protein CydD
  cydC (CC0760): ATP-binding/permease protein CydC
Operon fixL-fixJ
  Site: GCCTTGACCTGGCTCAAACG at -37 (score 5)
  fixL (CC0759): Two-component oxygen-sensor histidine kinase FixL
  fixJ (CC0758): Nitrogen fixation and oxygen response transcriptional regulator FixJ, LuxR family
Operon ccoN
  Site: GCTTTGATGCGTGTCAAAGC at -73 (score 5.8)
  ccoN (CC1401): Cytochrome c oxidase subunit CcoN (EC 1.9.3.1)
Operon fixK
  Site: GCCTTGATCGGCGTCAAAAT at -143 (score 5.2)
  fixK (CC0752): Nitrogen fixation and oxygen response transcriptional regulator FixK, Crp family
